Carbohydrates and related molecules in an organism that the file does not name
Subsystem of Published model iRS605_fixed, a genome-scale metabolic model of an organism that the file does not name. It holds 2 reactions.
The model file names no subsystems; reactions are grouped by the subsystem or pathway that their identifiers have in BiGG, VMH, KEGG or MetaCyc, so a group may be only a fragment of its pathway.

1. aldehyde dehydrogenase (tetradecanal, NAD) (ALDD14)
   H2O + NAD+ + tetradecanal => 2 H+ + NADH + tetradecanoate (C14:0)  (cytosol)

2. 1,4-alpha-glucan branching enzyme (GBEZY)
   1,4-alpha-D-Glucan => Glycogen C6H10O5  (cytosol)